Anti-inflammatory and antioxidant effects of hUCB-MNCs
Functional characterization and therapeutic potential of human umbilical cord blood mononuclear cells. Yu Zhang, et al. Regen Ther. 2025 Mar;28(NA). PMC11955793, F5

The anti-inflammatory and antioxidant effects of hUCB-MNCs. (A) Secreting inflammatory factors (IL-2,IL-6, TNF etc.); hUCB-MNCs differentiate into macrophages to clear, engulf damaged, and senescent cells and cell debris; Secreting anti-inflammatory factors (IL-10, IL-13, TGF etc.); (B) hUCB-MNCs clear oxygen free radicals; hUCB-MNCs enhance antioxidant enzyme activity; hUCB-MNCs resist oxidation through the Keap 1-Nrf 2 pathway; Stem cells and progenitor cells in hUCB-MNCs promote the repair and regeneration of damaged cells, reducing oxidative stress-induced damage

Text mining of the figure suggests these Homo sapiens genes: IL6, TNF, IL2, IL13, IL10, KEAP1
